CASP3
Organism: Homo sapiens
Modification: cleavage
Protein name: Caspase-3

Substrates and sites (the sources may list a subunit or partner of the modifying enzyme):
- AKT1: Asp462 [HPRD; PMID 12124386]
- APP: Asp664 [HPRD; PMID 8943232]
- BCAR1: Asp318 [HPRD; PMID 10712510]; Asp650 [HPRD; PMID 10712510]
- BMX: Asp242 [HPRD; PMID 11278797]
- BRCA1: Asp1108 [HPRD; PMID 12149654]; Asp1155 [HPRD, SIGNOR; PMID 12149654]
- CASP9: Asp330 [SIGNOR; PMID 15657060]
- CDH1: Asp750 [HPRD; PMID 11076937]
- CDKN1A: Asp112 [HPRD; PMID 10022118, 9660939, 9799125]; Asp149 [HPRD; PMID 9799125]
- DSG3: Asp781 [HPRD; PMID 11500511]
- EIF2AK2: Asp251 [HPRD; PMID 11555640]
- GAS2: Asp278 [HPRD, SIGNOR; PMID 10564664]
- GOLGA3: Asp139 [HPRD; PMID 10791974]; Asp311 [HPRD; PMID 10791974]
- GOLGB1: Asp1881 [SIGNOR; PMID 14970262]
- GORASP1: Asp317 [SIGNOR; PMID 11815631]; Asp372 [SIGNOR; PMID 11815631]; Asp390 [SIGNOR; PMID 11815631, 17761173]
- GSN: Asp403 [SIGNOR; PMID 9671712]
- HNRNPU: Asp100 [HPRD; PMID 10671544]
- IKBKB: Asp78 [SIGNOR; PMID 11741536]; Asp242 [SIGNOR; PMID 11741536]; Asp373 [SIGNOR; PMID 11741536]; Asp546 [SIGNOR; PMID 11741536]
- IL18: Asp71 [SIGNOR; PMID 9334240]; Asp76 [SIGNOR; PMID 9334240]
- MDM4: Asp361 [HPRD; PMID 11840332]
- MEF2A: Asp176 [HPRD; PMID 11904443]
- MYL3: Glu135 [HPRD, SIGNOR; PMID 12186978]
- NEDD4: Asp179 [HPRD; PMID 9593687]; Asp526 [HPRD; PMID 9593687]
- PIP5K1A: Asp279 [HPRD; PMID 11042212]
- PKN2: Asp117 [HPRD; PMID 9368003]; Asp700 [HPRD; PMID 9368003]
- PSEN1: Asp345 [HPRD, SIGNOR; PMID 10069390]
- PSEN2: Asp326 [HPRD, SIGNOR; PMID 10069390, 9219695, 9990034]; Asp328 [HPRD; PMID 10069390, 9219695, 9990034]; Asp329 [HPRD, SIGNOR; PMID 10069390, 9219695, 9990034]
- PTBP1: Asp7 [HPRD; PMID 12004072]; Asp139 [HPRD; PMID 12004072]; Asp172 [HPRD; PMID 12004072]
- PTCH1: Asp1405 [SIGNOR; PMID 12907805, 23074268]
- RAD51: Asp187 [HPRD; PMID 10082566, 10998058]; Asp188 [HPRD; PMID 10082566, 10998058]; Asp274 [HPRD; PMID 10998058]; Asp275 [HPRD; PMID 10998058]
- STK24: Asp336 [HPRD; PMID 12107159]
- STK3: Asp322 [HPRD; PMID 11278283]
- STK4: Asp326 [HPRD, SIGNOR; PMID 11278283, 11278782, 9545236, 11517310]; Asp349 [HPRD, SIGNOR; PMID 11278283, 11278782, 11517310]
- VIM: Asp85 [HPRD; PMID 10469173, 11423904, 11514563]